Glucokinase (glk, b2388, UniProt P0A6V8); also called Glucose kinase

Organism: Escherichia coli K-12 MG1655
EC: 2.7.1.2
Location: Cytoplasm
General function: Involved in glucokinase activity
Specific function: Not highly important in E.coli as glucose is transported into the cell by the PTS system already as glucose 6-phosphate

Reactions:
Beta-D-Glucose + Adenosine triphosphate + b-D-Glucose => Hydrogen ion + Adenosine diphosphate + beta-D-Glucose 6-phosphate + ADP
D-Glucose + Adenosine triphosphate => Hydrogen ion + Adenosine diphosphate + beta-D-Glucose 6-phosphate + ADP
Beta-D-Glucopyranuronic acid + Adenosine triphosphate => Glucose 6-phosphate + ADP + Hydrogen ion

Pathways:
Galactose metabolism (PW000821); Secondary metabolites: Trehalose Biosynthesis and Metabolism (PW000968); Starch and sucrose metabolism (PW000941); Trehalose Degradation I (low osmolarity) (PW002097)

Metabolites:
Adenosine triphosphate; ADP; alpha-D-Glucose; Alpha-D-glucose 6-phosphate; b-D-Glucose; beta-D-Glucose 6-phosphate; D-Glucose; Glucose 6-phosphate; Hydrogen ion

Gene Ontology:
Function: adenyl nucleotide binding; adenyl ribonucleotide binding; ATP binding; binding; catalytic activity; glucokinase activity; hexokinase activity; nucleoside binding; phosphotransferase activity, alcohol group as acceptor; purine nucleoside binding; transferase activity; transferase activity, transferring phosphorus-containing groups
Process: alcohol metabolic process; glucose catabolic process; glucose metabolic process; glycolysis; hexose metabolic process; metabolic process; monosaccharide metabolic process; small molecule metabolic process

References:
PMID 9278503, PMID 16738553, PMID 9023215, PMID 9205837